Class: enzyme

Ligands:
H3-CoA-20 (inhibitor, inhibition; pIC50 6.5; human; PMID 10882143)
LTK-14 (inhibitor, inhibition, selective; pIC50 5.2-5.3; human; PMID 17584612)
Lys-CoA (inhibitor, inhibition; pIC50 3.7; human; PMID 10882143)
MB-3 (inhibitor, inhibition; pIC50 4.0; unknown; PMID 15274229)
anacardic acid (inhibitor, inhibition; pIC50 5.1; human)
compound 1 [PMID: 15724976] (inhibitor, inhibition; pIC50 8.3; human; PMID 15724976)
epigallocatechin-3-gallate (inhibitor, inhibition; pIC50 4.2; human; PMID 19147572)
garcinol (inhibitor, inhibition; pIC50 5.3; human; PMID 15155757)
plumbagin (inhibitor, inhibition; pIC50 4.3; human; PMID 19570987)

Target: lysine acetyltransferase 2B
Family: Histone acetyltransferases (HATs)
Genes: human KAT2B; mouse Kat2b; rat Kat2b